Organism: Aspergillus terreus ATCC 20542
Core enzymes: NRPS, NRPS

Genes, in cluster order
- benZ (AQM58287.1): nonribosomal peptide synthetase BenZ
- benY (AQM58288.1): nonribosomal peptide synthetase BenY
- benX (AQM58289.1): methyltransferase BenX

References: PMID 28604695, doi:10.1038/nchembio.2408

The cluster makes benzomalvins (FunBGCs FBGC00321).